Zinc acetate Drug Metabolism (SMP0130559, PW132227)

Organism: Homo sapiens
Category: Metabolite Pathway / Metabolic

Description
Zinc acetate is a drug that is not metabolized by the human body as determined by current research and biotransformer analysis. Zinc acetate passes through the liver and is then excreted from the body mainly through the kidney.

Proteins
Solute carrier organic anion transporter family member 1B1 (SLCO1B1, Q9Y6L6)

Compounds and other labels in the diagram
Liver

References
PMID 29126136, PMID 10358072, PMID 10601278, PMID 10644574